Pathway figure: Novel signaling pathway linking IL18 proteolytic processing to anticancer immunity
Paper: Tumor immunology: a short IL18 cleavage product promotes cancer immunosurveillance. Emma Guilbaud, et al. Signal Transduct Target Ther. 2025;10(NA). PMC12015515, F1
Automatic matches of the figure's words to Homo sapiens gene names (unchecked): CASP1, CASP3, CDK8, ISG15, STAT1, IL18R1

Caption: A novel signaling pathway linking IL18 proteolytic processing to anticancer immunity. In some cells including monocytes and macrophages, the proteolytic processing of immature interleukin 18 (IL18) by caspase 1 (CASP1) results in the generation of mature IL18 (mIL18) and its secretion, resulting in the establishment of inflammatory conditions upon binding to interleukin 18 receptor 1 (IL18R1) on target cells (a). Recent data demonstrate that—in some settings—malignant cells expressing full-length IL18 (flIL18) can cleave it at an alternative site (which is also a substrate for CASP3, at least in vitro), resulting in the formation of an atypical IL18 fragment that is not secreted. Short IL18 (sIL18) instead appears to bind cyclin-dependent kinase (CDK8) to promote signal transducer and activator of transcription 1 (STAT1) functions, culminating with the release of numerous bioactive factors including ISG15 ubiquitin-like modifier (ISG15) and the consequent recruitment of natural killer (NK) cells to the tumor microenvironment in support of cancer immunosurveillance (b). The actual mechanistic contribution of CASP3 (vs other proteases activated in apoptotic conditions that may recognize the same cleavage site) to the generation of sIL18 in malignant cells forming progressive neoplasms in vivo, however, remains to be formally established. LFA-1α (official name: ITGAL) integrin alpha L, P inorganic phosphate
